Schematic illustration of the interleukin (IL)-12/IL-23 pathway
The Expanding Role of Anti–IL-12 and/or Anti–IL-23 Antibodies in the Treatment of Inflammatory Bowel Disease. Amir Kashani, et al. Gastroenterol Hepatol (N Y). 2019 May;15(5):255-265. PMC6589846, Figure

A schematic illustration of the interleukin (IL)-12/IL-23 pathway. IL-12 and IL-23 are released from macrophages and dendritic cells. IL-12 via coupling of IL-12p40 with IL-12Rβ1, and IL-12p35 with IL-12Rβ2, induces activation of Janus kinase 2 (JAK2) and tyrosine kinase 2 (TYK2). This leads to activation of signal transducer and activator of transcription (STAT) 4, which is essential for induction of interferon (IFN)-γ and T-helper (Th) 1 differentiation. Naive T cells lack IL-23 receptor (IL-23R). Transforming growth factor-β (TGF-β) and IL-6 induce expression of retinoic acid receptor–related orphan receptor-γt (RORγt), which, along with STAT3, promotes expression of IL-23R. Th17 cells induced by TGF-β and IL-6 are not mature; thus, exposure to IL-23 is required to promote their pathogenicity. Binding of IL-23 to its receptor activates JAK2 and TYK2, leading to STAT3 and STAT4 formation.

Candidate Homo sapiens genes, from OCR of the figure and alias matching: IL6, STAT3, STAT4, IL23R, JAK2, TYK2, IL12RB1, IL12RB2
